RPS27B (SGD:S000001063)
Organism: Saccharomyces cerevisiae S288C
Type: Gene Ontology causal activity model

Annotated activities:
- RPS27B acts in endonucleolytic cleavage of tricistronic rRNA transcript (SSU-rRNA, 5.8S rRNA, LSU-rRNA) [PMID 9271380]
- RPS27B acts in maturation of SSU-rRNA from tricistronic rRNA transcript (SSU-rRNA, 5.8S rRNA, LSU-rRNA) [PMID 16246728]
- RPS27B acts in ribosomal small subunit assembly [PMID 9271380]
- RPS27B has structural constituent of ribosome [PMID 3533916]
- RPS27B has zinc ion binding [PMID 30358795]
Other statements:
- RPS27B (part of cytosolic small ribosomal subunit) [PMID 3533916]